(3R)-3-hydroxydecanoic acid (cpd23573) in ModelSEED biochemistry

formula C10H19O3, charge -1, mass 188.0; SMILES CCCCCCC[C@@H](O)CC(=O)[O-]; InChIKey FYSSBMZUBSBFJL-SECBINFHSA-M

Synonyms: (3R)-3-hydroxydecanoate; (R)-3-hydroxydecanoate; (R)-3-hydroxydecanoic acid; D-3-hydroxydecanoic acid; D-beta-hydroxydecanoic acid; Myrmicacin

MetaCyc CPD-12779

Formed in:
- H2O + alpha-Kdo-(2->4)-alpha-Kdo-(2->6)-lipid A form A (P. putida) => H+ + (3R)-3-hydroxydecanoic acid + alpha-Kdo-(2->4)-alpha-Kdo-(2->6)-lipid A form B (P. putida) (rxn59611)
- H2O + alpha-Kdo-(2->4)-alpha-Kdo-(2->6)-lipid A form C (P. putida) => H+ + (3R)-3-hydroxydecanoic acid + alpha-Kdo-(2->4)-alpha-Kdo-(2->6)-lipid A form D (P. putida) (rxn60530)